A lipid-related gene of Macaca mulatta (LIPID MAPS Proteome Database).

Name of this entry: Dhrsx, dehydrogenase/reductase (SDR family) X-linked (Macaca mulatta).